Fatty Acids, Omega-3
Mus musculus, Comparative Toxicogenomics Database, MeSH D015525

Fatty Acids, Omega-3 results in decreased expression of mRNA:
- Abcc2, Acaca, Acacb, Apoe, Crp, Cyp46a1, Elovl2, Elovl3, Elovl5, Elovl6, Fads1, Fads2, Fasn, Fgfr4, Hmgcs2, Il1b, Lpcat3, Me1, Mlxipl, Mylip, Nr1i2, P2ry1, Pck1, Pnpla3, Scarb1, Scd1, Star, Thrsp (PMID 23333450)
- Ifng, Il12b (PMID 10065739)

Fatty Acids, Omega-3 deficiency results in increased expression of mRNA:
- Acaca, Dhcr7, Fabp5, Hmgcr, Scd1 (PMID 29175182)

Fatty Acids, Omega-3 results in increased expression of mRNA:
- Atf2, Bdnf, Ntrk2 (PMID 35527006)
- Cyp4a14, Hp (PMID 23333450)

Fatty Acids, Omega-3 results in decreased expression of protein:
- Acaca, Fasn, Scd1 (PMID 23333450)
- Ifng (PMID 10065739)

Fatty Acids, Omega-3 results in increased expression of protein:
- Bdnf, Cat, Hmox1 (PMID 35527006)

Fatty Acids, Omega-3 analog results in increased expression of mRNA:
- Acox1, Ppara (PMID 27717803)

Fatty Acids, Omega-3 deficiency affects the expression of protein:
- Gpt (PMID 29175182)

Fatty Acids, Omega-3 results in decreased activity of protein:
- Erbb2 (PMID 15867269)

Interactions in context:
- [Fatty Acids, Omega-3 deficiency co-treated with Vehicle Emissions] results in increased expression of ACACB mRNA (PMID 29175182)
- NR1H2 gene mutant form promotes the reaction [Fatty Acids, Omega-3 results in decreased expression of ACACB mRNA] (PMID 23333450)
- NR1H3 gene mutant form promotes the reaction [Fatty Acids, Omega-3 results in decreased expression of ACACB mRNA] (PMID 23333450)
- Fatty Acids, Omega-3 results in decreased expression of and results in decreased phosphorylation of ACLY protein (PMID 23333450)
- NR1H2 gene mutant form promotes the reaction [Fatty Acids, Omega-3 results in decreased expression of and results in decreased phosphorylation of ACLY protein] (PMID 23333450)
- NR1H3 gene mutant form promotes the reaction [Fatty Acids, Omega-3 results in decreased expression of and results in decreased phosphorylation of ACLY protein] (PMID 23333450)
- hexabromocyclododecane analog inhibits the reaction [Fatty Acids, Omega-3 analog results in increased expression of ACOX1 mRNA] (PMID 27717803)
- [Fatty Acids, Omega-3 deficiency co-treated with Vehicle Emissions] results in increased expression of ALT protein (PMID 29175182)
- Fatty Acids, Omega-3 inhibits the reaction [Dextran Sulfate results in increased activity of CAT protein] (PMID 30489199)
- Fatty Acids, Omega-3 inhibits the reaction [lead acetate results in decreased expression of CAT protein] (PMID 35527006)
- Fatty Acids, Omega-3 inhibits the reaction [deoxynivalenol results in increased expression of CCL2 mRNA] (PMID 15681167)
- Fatty Acids, Omega-3 inhibits the reaction [deoxynivalenol results in increased expression of CCL7 mRNA] (PMID 15681167)
- Fatty Acids, Omega-3 inhibits the reaction [[Hydrogen Sulfide results in increased abundance of sodium sulfide] which results in decreased expression of CLDN11 protein] (PMID 33068716)
- NR1H2 gene mutant form promotes the reaction [Fatty Acids, Omega-3 results in decreased expression of CRP mRNA] (PMID 23333450)
- NR1H3 gene mutant form promotes the reaction [Fatty Acids, Omega-3 results in decreased expression of CRP mRNA] (PMID 23333450)
- Fatty Acids, Omega-3 inhibits the reaction [[Hydrogen Sulfide results in increased abundance of sodium sulfide] which results in decreased expression of CTNNB1 mRNA] (PMID 33068716)
- Fatty Acids, Omega-3 inhibits the reaction [deoxynivalenol results in increased expression of CXCL2 mRNA] (PMID 15681167)
- Fatty Acids, Omega-3 inhibits the reaction [Tetrachlorodibenzodioxin results in increased expression of CYP1A1 mRNA] (PMID 27492226)
- Fatty Acids, Omega-3 inhibits the reaction [Tetrachlorodibenzodioxin results in increased expression of CYP1A1 protein] (PMID 27492226)
- Fatty Acids, Omega-3 inhibits the reaction [Tobacco Smoke Pollution results in increased expression of CYP1A1 mRNA] (PMID 28115642)
- Fatty Acids, Omega-3 inhibits the reaction [Tetrachlorodibenzodioxin results in increased expression of CYP1B1 mRNA] (PMID 27492226)
- [Fatty Acids, Omega-3 deficiency co-treated with Vehicle Emissions] results in increased expression of DHCR7 mRNA (PMID 29175182)
- Fatty Acids, Omega-3 promotes the reaction [deoxynivalenol results in increased expression of DUSP1 mRNA] (PMID 15681167)
- NR1H2 gene mutant form inhibits the reaction [Fatty Acids, Omega-3 results in decreased expression of ELOVL5 mRNA] (PMID 23333450)
- NR1H3 gene mutant form inhibits the reaction [Fatty Acids, Omega-3 results in decreased expression of ELOVL5 mRNA] (PMID 23333450)
- [hexabromocyclododecane analog co-treated with Fatty Acids, Omega-3 analog] results in decreased expression of FABP1 mRNA (PMID 27717803)
- NR1H2 gene mutant form promotes the reaction [Fatty Acids, Omega-3 results in decreased expression of FADS2 mRNA] (PMID 23333450)
- NR1H3 gene mutant form promotes the reaction [Fatty Acids, Omega-3 results in decreased expression of FADS2 mRNA] (PMID 23333450)
- NR1H2 gene mutant form inhibits the reaction [Fatty Acids, Omega-3 results in decreased expression of FASN protein] (PMID 23333450)
- NR1H3 gene mutant form inhibits the reaction [Fatty Acids, Omega-3 results in decreased expression of FASN protein] (PMID 23333450)
- Fatty Acids, Omega-3 inhibits the reaction [deoxynivalenol results in increased expression of FOSL2 mRNA] (PMID 15681167)
- Fatty Acids, Omega-3 inhibits the reaction [[Hydrogen Sulfide results in increased abundance of sodium sulfide] which results in decreased expression of GJA1 mRNA] (PMID 33068716)
- Fatty Acids, Omega-3 inhibits the reaction [Dextran Sulfate results in increased activity of GOT1 protein] (PMID 30489199)
- [Fatty Acids, Omega-3 analog co-treated with hexabromocyclododecane analog] results in increased activity of GPT protein (PMID 27717803)
- Fatty Acids, Omega-3 inhibits the reaction [Dextran Sulfate results in decreased activity of GSR protein] (PMID 30489199)
- [Fatty Acids, Omega-3 deficiency co-treated with Vehicle Emissions] results in increased expression of HMGCR mRNA (PMID 29175182)
- Fatty Acids, Omega-3 inhibits the reaction [Tobacco Smoke Pollution results in increased expression of HMOX1 mRNA] (PMID 28115642)
- Fatty Acids, Omega-3 inhibits the reaction [deoxynivalenol results in increased expression of IL11 mRNA] (PMID 15681167)
- Fatty Acids, Omega-3 results in decreased expression of [IL12A protein binds to IL12B protein] (PMID 10065739)
- Fatty Acids, Omega-3 inhibits the reaction [deoxynivalenol results in increased expression of IL1A mRNA] (PMID 15681167)
- NR1H2 gene mutant form inhibits the reaction [Fatty Acids, Omega-3 results in decreased expression of IL1B mRNA] (PMID 23333450)
- NR1H3 gene mutant form inhibits the reaction [Fatty Acids, Omega-3 results in decreased expression of IL1B mRNA] (PMID 23333450)
- Fatty Acids, Omega-3 inhibits the reaction [deoxynivalenol results in increased expression of IL6 mRNA] (PMID 15681167)
- Fatty Acids, Omega-3 inhibits the reaction [Dextran Sulfate results in decreased activity of LCT protein] (PMID 30489199)
- [Fatty Acids, Omega-3 deficiency co-treated with Vehicle Emissions] results in increased expression of LEP protein (PMID 29175182)
- NR1H2 gene mutant form promotes the reaction [Fatty Acids, Omega-3 results in decreased expression of MLXIPL mRNA] (PMID 23333450)
- NR1H3 gene mutant form promotes the reaction [Fatty Acids, Omega-3 results in decreased expression of MLXIPL mRNA] (PMID 23333450)
- Fatty Acids, Omega-3 inhibits the reaction [lead acetate results in decreased expression of and affects the localization of NFE2L2 protein] (PMID 35527006)
- Fatty Acids, Omega-3 results in increased expression of and affects the localization of NFE2L2 protein (PMID 35527006)
- Fatty Acids, Omega-3 promotes the reaction [NR1H2 gene mutant form results in increased expression of TNF mRNA] (PMID 23333450)
- NR1H2 gene mutant form inhibits the reaction [Fatty Acids, Omega-3 results in decreased expression of NR1I2 mRNA] (PMID 23333450)
- NR1H2 gene mutant form inhibits the reaction [Fatty Acids, Omega-3 results in decreased expression of PCK1 mRNA] (PMID 23333450)
- NR1H2 gene mutant form inhibits the reaction [Fatty Acids, Omega-3 results in decreased expression of PNPLA3 mRNA] (PMID 23333450)
- NR1H2 gene mutant form promotes the reaction [Fatty Acids, Omega-3 results in decreased expression of SCD1 mRNA] (PMID 23333450)
- NR1H2 gene mutant form promotes the reaction [Fatty Acids, Omega-3 results in decreased expression of SCD1 protein] (PMID 23333450)
- Fatty Acids, Omega-3 promotes the reaction [NR1H3 gene mutant form results in increased expression of TNF mRNA] (PMID 23333450)
- NR1H3 gene mutant form inhibits the reaction [Fatty Acids, Omega-3 results in decreased expression of NR1I2 mRNA] (PMID 23333450)
- NR1H3 gene mutant form inhibits the reaction [Fatty Acids, Omega-3 results in decreased expression of PCK1 mRNA] (PMID 23333450)
- NR1H3 gene mutant form inhibits the reaction [Fatty Acids, Omega-3 results in decreased expression of PNPLA3 mRNA] (PMID 23333450)
- NR1H3 gene mutant form promotes the reaction [Fatty Acids, Omega-3 results in decreased expression of SCD1 mRNA] (PMID 23333450)
- NR1H3 gene mutant form promotes the reaction [Fatty Acids, Omega-3 results in decreased expression of SCD1 protein] (PMID 23333450)
- Fatty Acids, Omega-3 inhibits the reaction [[Hydrogen Sulfide results in increased abundance of sodium sulfide] which results in decreased expression of OCLN protein] (PMID 33068716)
- hexabromocyclododecane analog inhibits the reaction [Fatty Acids, Omega-3 analog results in increased expression of PPARA mRNA] (PMID 27717803)
- Fatty Acids, Omega-3 promotes the reaction [deoxynivalenol results in increased expression of PPP3CB mRNA] (PMID 15681167)
- Fatty Acids, Omega-3 inhibits the reaction [Dextran Sulfate results in increased expression of PTGDS protein] (PMID 30489199)
- Fatty Acids, Omega-3 inhibits the reaction [Dextran Sulfate results in increased expression of PTGES protein] (PMID 30489199)
- Fatty Acids, Omega-3 inhibits the reaction [Dextran Sulfate results in increased expression of PTGS2 protein] (PMID 30489199)
- [Fatty Acids, Omega-3 deficiency co-treated with Vehicle Emissions] results in increased expression of SCD1 mRNA (PMID 29175182)
- Fatty Acids, Omega-3 inhibits the reaction [[Hydrogen Sulfide results in increased abundance of sodium sulfide] which results in decreased expression of TJP1 mRNA] (PMID 33068716)
- Fatty Acids, Omega-3 inhibits the reaction [[Hydrogen Sulfide results in increased abundance of sodium sulfide] which results in decreased expression of TJP1 protein] (PMID 33068716)
- Fatty Acids, Omega-3 inhibits the reaction [Dextran Sulfate results in increased expression of TNF protein] (PMID 30489199)
- Fatty Acids, Omega-3 inhibits the reaction [[Hydrogen Sulfide results in increased abundance of sodium sulfide] which results in decreased expression of VCL mRNA] (PMID 33068716)

Effects on cell and tissue processes:
- [[Pyridostigmine Bromide co-treated with Permethrin] affects cellular lipid metabolic process] which results in decreased abundance of Fatty Acids, Omega-3, in Brain (PMID 27984134)
- [Fatty Acids, Omega-3 analog co-treated with hexabromocyclododecane analog] results in decreased cholesterol biosynthetic process, in Serum (PMID 27717803)
- Fatty Acids, Omega-3 analog results in decreased cholesterol biosynthetic process, in Serum (PMID 27717803)
- Fatty Acids, Omega-3 deficiency results in increased cholesterol biosynthetic process, in Liver (PMID 29175182)
- Fatty Acids, Omega-3 inhibits the reaction [lead acetate results in increased glutathione metabolic process], in Brain (PMID 35527006)
- Fatty Acids, Omega-3 inhibits the reaction [[lead acetate results in increased glutathione metabolic process] which results in decreased abundance of Glutathione], in Brain (PMID 35527006)
- [Fatty Acids, Omega-3 analog co-treated with hexabromocyclododecane analog] results in increased L-aspartate:2-oxoglutarate aminotransferase activity, in Serum (PMID 27717803)
- Fatty Acids, Omega-3 analog promotes the reaction [hexabromocyclododecane analog results in increased lipid biosynthetic process], in Liver (PMID 27717803)
- Fatty Acids, Omega-3 deficiency results in increased lipid droplet formation, in Liver (PMID 29175182)
- Fatty Acids, Omega-3 inhibits the reaction [lead acetate results in increased lipid oxidation], in Brain (PMID 35527006)
- Fatty Acids, Omega-3 inhibits the reaction [[lead acetate results in increased lipid oxidation] which results in increased abundance of Malondialdehyde], in Brain (PMID 35527006)
- Fatty Acids, Omega-3 inhibits the reaction [lead acetate results in increased locomotory behavior] (PMID 35527006)
- Fatty Acids, Omega-3 inhibits the reaction [lead acetate results in increased negative regulation of protein localization to nucleus], in Brain (PMID 35527006)
- Fatty Acids, Omega-3 inhibits the reaction [[lead acetate results in increased negative regulation of protein localization to nucleus] which affects the localization of NFE2L2 protein], in Brain (PMID 35527006)
- Fatty Acids, Omega-3 inhibits the reaction [lead acetate results in increased negative regulation of superoxide dismutase activity], in Brain (PMID 35527006)
- Fatty Acids, Omega-3 results in increased positive regulation of protein localization to nucleus, in Brain (PMID 35527006)
- [Fatty Acids, Omega-3 results in increased positive regulation of protein localization to nucleus] which affects the localization of NFE2L2 protein, in Brain (PMID 35527006)
- Fatty Acids, Omega-3 inhibits the reaction [Dextran Sulfate results in increased reactive oxygen species biosynthetic process], in Colon (PMID 30489199)
- Fatty Acids, Omega-3 inhibits the reaction [Dextran Sulfate results in increased response to oxidative stress], in Colon (PMID 30489199)
- Fatty Acids, Omega-3 inhibits the reaction [[Hydrogen Sulfide results in increased abundance of sodium sulfide] which affects spermatogenesis], in Semen (PMID 33068716)
- Fatty Acids, Omega-3 inhibits the reaction [[Hydrogen Sulfide results in increased abundance of sodium sulfide] which results in decreased sperm motility], in Semen (PMID 33068716)
- Fatty Acids, Omega-3 inhibits the reaction [[[Hydrogen Sulfide results in increased abundance of sodium sulfide] which affects testosterone biosynthetic process] which results in decreased abundance of Testosterone], in Serum (PMID 33068716)
- [Fatty Acids, Omega-3 analog co-treated with hexabromocyclododecane analog] results in decreased triglyceride biosynthetic process, in Serum (PMID 27717803)
- [Fatty Acids, Omega-3 analog co-treated with hexabromocyclododecane analog] results in increased triglyceride biosynthetic process, in Liver (PMID 27717803)
- Fatty Acids, Omega-3 deficiency results in increased triglyceride biosynthetic process, in Liver (PMID 29175182)
- [Docosahexaenoic Acids affects unsaturated fatty acid biosynthetic process] which results in increased abundance of Fatty Acids, Omega-3, in Leg, Muscle, Skeletal (PMID 26219414)
- [Docosahexaenoic Acids affects unsaturated fatty acid biosynthetic process] which results in increased abundance of Fatty Acids, Omega-3, in Epididymis, Adipose Tissue (PMID 26219414)
- [Docosahexaenoic Acids affects unsaturated fatty acid biosynthetic process] which results in increased abundance of Fatty Acids, Omega-3, in Liver (PMID 26219414)
- Fatty Acids, Omega-3 inhibits the reaction [Tetrachlorodibenzodioxin promotes the reaction [Arachidonic Acid results in increased vasoconstriction]], in Aorta (PMID 27492226)
- Fatty Acids, Omega-3 inhibits the reaction [Tobacco Smoke Pollution results in decreased vasodilation], in Mesentery, Arterioles (PMID 28115642)
